OMDM 169
Mus musculus, Comparative Toxicogenomics Database, MeSH C538985

Effects on cell and tissue processes:
- OMDM 169 inhibits the reaction [[Formaldehyde results in increased behavioral response to chemical pain] which results in decreased abundance of glyceryl 2-arachidonate], in Foot (PMID 19027877)
- AM 251 inhibits the reaction [OMDM 169 results in decreased behavioral response to formalin induced pain], in Foot (PMID 19027877)
- iodopravadoline inhibits the reaction [OMDM 169 results in decreased behavioral response to formalin induced pain], in Foot (PMID 19027877)
- OMDM 169 results in decreased behavioral response to formalin induced pain, in Foot (PMID 19027877)
